Caption: Plausible biosynthetic pathway of citreoviripyrone A (46).
Paper: Structural Diversity and Biological Activities of Novel Secondary Metabolites from Endophytes. Han Gao, et al. Molecules. 2018 Mar;23(3):646. PMC6017594, Scheme 4
Pathway figure: Plausible biosynthetic pathway of citreoviripyrone A (46)
